N-acetylmuramate degradation in Erwinia tasmaniensis (strain DSM 17950 / CFBP 7177 / CIP 109463 / NCPPB 4357 / Et1/99)

Class: Amino-sugar metabolism

Member: N-acetylmuramic acid 6-phosphate etherase, gene murQ (ETA_10030), UniProt B2VEB1, EC 4.2.1.126
  N-acetyl-D-muramate 6-phosphate + H2O = N-acetyl-D-glucosamine 6-phosphate + (R)-lactate [RHEA:26410]
  Evidence for the pathway: by sequence model
